Reaction: 1-phenanthrol + CH3-R = R + 1-methoxyphenanthrene
Not balanced or not checked.

The same reaction in each source database:
- KEGG: 1-Phenanthrol + CH3-R <=> 1-Methoxyphenanthrene + R
- ModelSEED: 1-Phenanthrol + CH3-R = 1-Methoxyphenanthrene + R

Names: R05657
EC numbers: 2.1.1.-
Source identifiers: KEGG R05657, ModelSEED rxn06948
MetaNetX MNXR109743
